# ID4 (inhibitor of DNA binding 4)

Organism: Homo sapiens
Source: TRRUST v2
Content: regulatory links found by sentence-based text mining and checked by hand

Repressed targets (1):
- BRCA1 (BRCA1 DNA repair associated): PMID 12032322, 17016441

Targets, direction not stated (1):
- SOX2 (SRY-box transcription factor 2): PMID 23613880
